# derenofylline
Type: synthetic organic

Targets:
- A1 receptor [ADORA1] (antagonist, selective; pKi 9.0; human; PMID 17558436)
- A1 receptor [Adora1] (antagonist, selective; pKi 8.6; rat; PMID 17558436)
- A2A receptor [ADORA2A] (antagonist, selective; pKi 6.4; human; PMID 17558436)
- A2B receptor [ADORA2B] (antagonist, selective; pKi 5.4; human; PMID 17558436)
- A2B receptor [Adora2b] (antagonist, selective; pKi 6.3; rat; PMID 17558436)
- A3 receptor [ADORA3] (antagonist, selective; pKi 6.7; human; PMID 17558436)